APP: innate immunity interactions
Curated in InnateDB. Organism: Homo sapiens.

- AICDA interacts with APP (physical association). protein array, PMID 21832049
- APBB1 interacts with APP (physical association). coimmunoprecipitation, brain, PMID 16049941; affinity chromatography technology, PMID 8855266; affinity chromatography technology, PMID 8887653; affinity chromatography technology, PMID 15044485; affinity chromatography technology, PMID 15331662; affinity chromatography technology, PMID 17368826; affinity chromatography technology, PMID 16223726; affinity chromatography technology, PMID 23663107
- APP interacts with ABCF1 (physical association). protein array, PMID 21832049
- APP interacts with ABLIM1 (physical association). protein array, PMID 21832049
- APP interacts with ACAD10 (physical association). protein array, PMID 21832049
- APP interacts with ACO2 (physical association). protein array, PMID 21832049
- APP interacts with ACSL4 (physical association). protein array, PMID 21832049
- APP interacts with ACTB (physical association). coimmunoprecipitation, brain, PMID 16049941
- APP interacts with ACTR1B (physical association). protein array, PMID 21832049
- APP interacts with ADAP2 (physical association). protein array, PMID 21832049
- APP interacts with ADAT2 (physical association). protein array, PMID 21832049
- APP interacts with ADD2 (physical association). protein array, PMID 21832049
- APP interacts with ADH5 (physical association). protein array, PMID 21832049
- APP interacts with ADRM1 (physical association). protein array, PMID 21832049
- APP interacts with AFAP1L2 (physical association). protein array, PMID 21832049
- APP interacts with AGPAT3 (physical association). protein array, PMID 21832049
- APP interacts with AIFM3 (physical association). protein array, PMID 21832049
- APP interacts with AIMP1 (physical association). protein array, PMID 21832049
- APP interacts with AK4 (physical association). protein array, PMID 21832049
- APP interacts with AKNAD1 (physical association). protein array, PMID 21832049
- APP interacts with ALDH4A1 (physical association). protein array, PMID 21832049
- APP interacts with ALDOB (physical association). protein array, PMID 21832049
- APP interacts with ALS2CR8 (physical association). protein array, PMID 21832049
- APP interacts with AMOT (physical association). protein array, PMID 21832049
- APP interacts with ANKRD50 (physical association). protein array, PMID 21832049
- APP interacts with ANKS6 (physical association). protein array, PMID 21832049
- APP interacts with ANKZF1 (physical association). protein array, PMID 21832049
- APP interacts with ANXA9 (physical association). protein array, PMID 21832049
- APP interacts with APEX2 (physical association). protein array, PMID 21832049
- APP interacts with APLF (physical association). protein array, PMID 21832049
- APP interacts with APRT (physical association). protein array, PMID 21832049
- APP interacts with ARFGAP1 (physical association). protein array, PMID 21832049
- APP interacts with ARFIP2 (physical association). protein array, PMID 21832049
- APP interacts with ARHGAP24 (physical association). protein array, PMID 21832049
- APP interacts with ARHGEF40 (physical association). protein array, PMID 21832049
- APP interacts with ARID3A (physical association). protein array, PMID 21832049
- APP interacts with ARL4C (physical association). protein array, PMID 21832049
- APP interacts with ARL4D (physical association). protein array, PMID 21832049
- APP interacts with ARMC1 (physical association). protein array, PMID 21832049
- APP interacts with ARNT2 (physical association). protein array, PMID 21832049
- APP interacts with ARPC1B (physical association). protein array, PMID 21832049
- APP interacts with ASPSCR1 (physical association). protein array, PMID 21832049
- APP interacts with ASXL1 (physical association). protein array, PMID 21832049
- APP interacts with ASXL2 (physical association). protein array, PMID 21832049
- APP interacts with ATF2 (physical association). protein array, PMID 21832049
- APP interacts with ATF6 (physical association). protein array, PMID 21832049
- APP interacts with ATG16L1 (physical association). protein array, PMID 21832049
- APP interacts with ATP5C1 (physical association). protein array, PMID 21832049
- APP interacts with ATP5H (physical association). protein array, PMID 21832049
- APP interacts with ATP6V1G1 (physical association). protein array, PMID 21832049
- APP interacts with ATXN7L3 (physical association). protein array, PMID 21832049
- APP interacts with AURKA (physical association). protein array, PMID 21832049
- APP interacts with AVPI1 (physical association). protein array, PMID 21832049
- APP interacts with BAIAP2 (physical association). protein array, PMID 21832049
- APP interacts with BBX (physical association). protein array, PMID 21832049
- APP interacts with BCAR3 (physical association). protein array, PMID 21832049
- APP interacts with BCAT2 (physical association). protein array, PMID 21832049
- APP interacts with BCKDK (physical association). protein array, PMID 21832049
- APP interacts with BCL7C (physical association). protein array, PMID 21832049
- APP interacts with BIK (physical association). protein array, PMID 21832049
- APP interacts with BIN1 (physical association). protein array, PMID 21832049
- APP interacts with BLOC1S1 (physical association). protein array, PMID 21832049
- APP interacts with BLOC1S2 (physical association). protein array, PMID 21832049
- APP interacts with BMX (physical association). protein array, PMID 21832049
- APP interacts with BOD1 (physical association). protein array, PMID 21832049
- APP interacts with BRD3 (physical association). protein array, PMID 21832049
- APP interacts with BRWD1 (physical association). protein array, PMID 21832049
- APP interacts with BTF3 (physical association). protein array, PMID 21832049
- APP interacts with BUD31 (physical association). protein array, PMID 21832049
- APP interacts with BYSL (physical association). protein array, PMID 21832049
- APP interacts with C11orf63 (physical association). protein array, PMID 21832049
- APP interacts with C17orf85 (physical association). protein array, PMID 21832049
- APP interacts with C1orf87 (physical association). protein array, PMID 21832049
- APP interacts with C9orf41 (physical association). protein array, PMID 21832049
- APP interacts with CACNB1 (physical association). protein array, PMID 21832049
- APP interacts with CAPNS2 (physical association). protein array, PMID 21832049
- APP interacts with CASZ1 (physical association). protein array, PMID 21832049
- APP interacts with CAT (physical association). protein array, PMID 21832049
- APP interacts with CCDC106 (physical association). protein array, PMID 21832049
- APP interacts with CCDC115 (physical association). protein array, PMID 21832049
- APP interacts with CCDC15 (physical association). protein array, PMID 21832049
- APP interacts with CCDC59 (physical association). protein array, PMID 21832049
- APP interacts with CCDC60 (physical association). protein array, PMID 21832049
- APP interacts with CCL26 (physical association; CCL26 dna). protein array, PMID 21832049
- APP interacts with CCNB1IP1 (physical association). protein array, PMID 21832049
- APP interacts with CCNB3 (physical association). protein array, PMID 21832049
- APP interacts with CCNL1 (physical association). protein array, PMID 21832049
- APP interacts with CD74 (physical association). protein array, PMID 21832049
- APP interacts with CDC20 (physical association). protein array, PMID 21832049
- APP interacts with CDK16 (physical association). protein array, PMID 21832049
- APP interacts with CDK17 (physical association). protein array, PMID 21832049
- APP interacts with CDK3 (physical association). protein array, PMID 21832049
- APP interacts with CDKL3 (physical association). protein array, PMID 21832049
- APP interacts with CDKN1A (physical association). protein array, PMID 21832049
- APP interacts with CELF2 (physical association). protein array, PMID 21832049
- APP interacts with CEP57 (physical association). protein array, PMID 21832049
- APP interacts with CHGB (physical association). protein array, PMID 21832049
- APP interacts with CHKA (physical association). protein array, PMID 21832049
- APP interacts with CIRH1A (physical association). protein array, PMID 21832049
- APP interacts with CLEC3B (physical association). protein array, PMID 21832049
- APP interacts with CLIP4 (physical association). protein array, PMID 21832049
- APP interacts with CMAS (physical association). protein array, PMID 21832049
- APP interacts with COASY (physical association). protein array, PMID 21832049
- APP interacts with COIL (physical association). protein array, PMID 21832049
- APP interacts with COL14A1 (physical association). protein array, PMID 21832049
- APP interacts with COPS7B (physical association). protein array, PMID 21832049
- APP interacts with COX6A2 (physical association). protein array, PMID 21832049
- APP interacts with CPLX2 (physical association). protein array, PMID 21832049
- APP interacts with CPLX3 (physical association). protein array, PMID 21832049
- APP interacts with CRADD (physical association). protein array, PMID 21832049
- APP interacts with CREB1 (physical association; APP dna). chromatin immunoprecipitation array, lymphocyte, chronic myeloid leukemia cell line, PMID 18160048
- APP interacts with CRIP2 (physical association). protein array, PMID 21832049
- APP interacts with CRYAB (physical association). coimmunoprecipitation, brain, PMID 16049941
- APP interacts with CSAG1 (physical association). protein array, PMID 21832049
- APP interacts with CSNK1D (physical association). protein array, PMID 21832049
- APP interacts with CSNK1E (physical association). protein array, PMID 21832049
- APP interacts with CSNK2A1 (physical association). protein array, PMID 21832049
- APP interacts with CTF1 (physical association). protein array, PMID 21832049
- APP interacts with CTNNA1 (physical association). protein array, PMID 21832049
- APP interacts with CTNND1 (physical association). protein array, PMID 21832049
- APP interacts with CUL3 (physical association). protein array, PMID 21832049
- APP interacts with CWC15 (physical association). protein array, PMID 21832049
- APP interacts with CWF19L2 (physical association). protein array, PMID 21832049
- APP interacts with DCDC2 (physical association). protein array, PMID 21832049
- APP interacts with DCTN6 (physical association). protein array, PMID 21832049
- APP interacts with DCX (physical association). protein array, PMID 21832049
- APP interacts with DDHD2 (physical association). protein array, PMID 21832049
- APP interacts with DDX1 (physical association). protein array, PMID 21832049
- APP interacts with DDX17 (physical association). protein array, PMID 21832049
- APP interacts with DDX18 (physical association). protein array, PMID 21832049
- APP interacts with DDX19B (physical association). protein array, PMID 21832049
- APP interacts with DDX42 (physical association). protein array, PMID 21832049
- APP interacts with DDX43 (physical association). protein array, PMID 21832049
- APP interacts with DDX47 (physical association). protein array, PMID 21832049
- APP interacts with DDX55 (physical association). protein array, PMID 21832049
- APP interacts with DEDD (physical association). protein array, PMID 21832049
- APP interacts with DEF6 (physical association). protein array, PMID 21832049
- APP interacts with DFFB (physical association). protein array, PMID 21832049
- APP interacts with DHX58 (physical association). protein array, PMID 21832049
- APP interacts with DIRAS1 (physical association). protein array, PMID 21832049
- APP interacts with DMD (physical association). protein array, PMID 21832049
- APP interacts with DNAH1 (physical association). coimmunoprecipitation, brain, PMID 16049941
- APP interacts with DNAJB1 (physical association). protein array, PMID 21832049
- APP interacts with DNAJC8 (physical association). protein array, PMID 21832049
- APP interacts with DNM1 (physical association). coimmunoprecipitation, brain, PMID 16049941
- APP interacts with DNM2 (physical association). protein array, PMID 21832049
- APP interacts with DPY19L2P1 (physical association). protein array, PMID 21832049
- APP interacts with DPY19L2P4 (physical association). protein array, PMID 21832049
- APP interacts with DUS3L (physical association). protein array, PMID 21832049
- APP interacts with DYNLRB2 (physical association). protein array, PMID 21832049
- APP interacts with DYRK2 (physical association). protein array, PMID 21832049
- APP interacts with E2F8 (physical association). protein array, PMID 21832049
- APP interacts with ECH1 (physical association). protein array, PMID 21832049
- APP interacts with ECHDC1 (physical association). protein array, PMID 21832049
- APP interacts with ECHDC2 (physical association). protein array, PMID 21832049
- APP interacts with ECI2 (physical association). protein array, PMID 21832049
- APP interacts with EEPD1 (physical association). protein array, PMID 21832049
- APP interacts with EIF1 (physical association). protein array, PMID 21832049
- APP interacts with EIF1AX (physical association). protein array, PMID 21832049
- APP interacts with EIF2B5 (physical association). protein array, PMID 21832049
- APP interacts with EIF2S2 (physical association). protein array, PMID 21832049
- APP interacts with EIF3G (physical association). protein array, PMID 21832049
- APP interacts with EIF4E2 (physical association). protein array, PMID 21832049
- APP interacts with EIF5 (physical association). protein array, PMID 21832049
- APP interacts with ELK1 (physical association). protein array, PMID 21832049
- APP interacts with ELK3 (physical association). protein array, PMID 21832049
- APP interacts with EME1 (physical association). protein array, PMID 21832049
- APP interacts with EMG1 (physical association). protein array, PMID 21832049
- APP interacts with ENO3 (physical association). protein array, PMID 21832049
- APP interacts with ENY2 (physical association). protein array, PMID 21832049
- APP interacts with EPB41L2 (physical association). protein array, PMID 21832049
- APP interacts with EPB41L4A (physical association). protein array, PMID 21832049
- APP interacts with EPB41L5 (physical association). protein array, PMID 21832049
- APP interacts with EPB49 (physical association). protein array, PMID 21832049
- APP interacts with ERG (physical association). protein array, PMID 21832049
- APP interacts with ERMN (physical association). protein array, PMID 21832049
- APP interacts with ETV3 (physical association). protein array, PMID 21832049
- APP interacts with FAM116B (physical association). protein array, PMID 21832049
- APP interacts with FAM126B (physical association). protein array, PMID 21832049
- APP interacts with FAM190B (physical association). protein array, PMID 21832049
- APP interacts with FAM32A (physical association). protein array, PMID 21832049
- APP interacts with FAM53A (physical association). protein array, PMID 21832049
- APP interacts with FAM64A (physical association). protein array, PMID 21832049
- APP interacts with FANCI (physical association). protein array, PMID 21832049
- APP interacts with FANCM (physical association). protein array, PMID 21832049
- APP interacts with FCHO1 (physical association). protein array, PMID 21832049
- APP interacts with FEN1 (physical association). protein array, PMID 21832049
- APP interacts with FGF12 (physical association). protein array, PMID 21832049
- APP interacts with FGF16 (physical association). protein array, PMID 21832049
- APP interacts with FIP1L1 (physical association). protein array, PMID 21832049
- APP interacts with FKBP1A (physical association). protein array, PMID 21832049
- APP interacts with FLOT2 (physical association). protein array, PMID 21832049
- APP interacts with FMNL1 (physical association). protein array, PMID 21832049
- APP interacts with FNDC3A (physical association). protein array, PMID 21832049
- APP interacts with FUBP3 (physical association). protein array, PMID 21832049
- APP interacts with G3BP1 (physical association). protein array, PMID 21832049
- APP interacts with GABARAPL2 (physical association). protein array, PMID 21832049
- APP interacts with GABPA (physical association). protein array, PMID 21832049
- APP interacts with GADD45GIP1 (physical association). protein array, PMID 21832049
- APP interacts with GAK (physical association). protein array, PMID 21832049
- APP interacts with GALK1 (physical association). protein array, PMID 21832049
- APP interacts with GAPDH (physical association). protein array, PMID 21832049
- APP interacts with GBA2 (physical association). protein array, PMID 21832049
- APP interacts with GCC1 (physical association). protein array, PMID 21832049
- APP interacts with GFAP (physical association). coimmunoprecipitation, brain, PMID 16049941; protein array, PMID 21832049
- APP interacts with GIMAP4 (physical association). protein array, PMID 21832049
- APP interacts with GJB1 (physical association). protein array, PMID 21832049
- APP interacts with GLRX5 (physical association). protein array, PMID 21832049
- APP interacts with GNL2 (physical association). protein array, PMID 21832049
- APP interacts with GOLGA4 (physical association). protein array, PMID 21832049
- APP interacts with GORAB (physical association). protein array, PMID 21832049
- APP interacts with GOSR2 (physical association). protein array, PMID 21832049
- APP interacts with GPANK1 (physical association). protein array, PMID 21832049
- APP interacts with GPKOW (physical association). protein array, PMID 21832049
- APP interacts with GPT2 (physical association). protein array, PMID 21832049
- APP interacts with GRB10 (physical association). protein array, PMID 21832049
- APP interacts with GRB2 (physical association). coimmunoprecipitation, epithelial cell, neuroblastoma cell line, PMID 15341520; pull down, fibroblast, embryonic fibroblast cell line, PMID 17314098; anti bait coimmunoprecipitation, epithelial cell, brain cancer cell line, PMID 17314098; fluorescent resonance energy transfer, epithelial cell, brain cancer cell line, PMID 17314098; anti bait coimmunoprecipitation, PMID 12485888
- APP interacts with GTF2E2 (physical association). protein array, PMID 21832049
- APP interacts with GTPBP1 (physical association). protein array, PMID 21832049
- APP interacts with GYG2 (physical association). protein array, PMID 21832049
- APP interacts with GYS1 (physical association). protein array, PMID 21832049
- APP interacts with Grb2 (physical association). coimmunoprecipitation, fibroblast, embryonic fibroblast cell line, PMID 15341520; anti bait coimmunoprecipitation, fibroblast, embryonic fibroblast cell line, PMID 17384289; coimmunoprecipitation, fibroblast, embryonic fibroblast cell line, PMID 17314098; affinity chromatography technology, PMID 17384289
- APP interacts with HADH (physical association). protein array, PMID 21832049
- APP interacts with HBG1 (physical association). protein array, PMID 21832049
- APP interacts with HBS1L (physical association). protein array, PMID 21832049
- APP interacts with HDAC4 (physical association). protein array, PMID 21832049
- APP interacts with HDDC3 (physical association). protein array, PMID 21832049
- APP interacts with HERPUD1 (physical association). protein array, PMID 21832049
- APP interacts with HEYL (physical association). protein array, PMID 21832049
- APP interacts with HGS (physical association). protein array, PMID 21832049
- APP interacts with HINT2 (physical association). protein array, PMID 21832049
- APP interacts with HIST1H2BA (physical association). protein array, PMID 21832049
- APP interacts with HK1 (physical association). protein array, PMID 21832049
- APP interacts with HMGB2 (physical association). protein array, PMID 21832049
- APP interacts with HNRNPA1 (physical association). protein array, PMID 21832049
- APP interacts with HOMER2 (physical association). protein array, PMID 21832049
- APP interacts with HOMER3 (physical association). protein array, PMID 21832049
- APP interacts with HP1BP3 (physical association). protein array, PMID 21832049
- APP interacts with HS3ST1 (physical association). protein array, PMID 21832049
- APP interacts with HSP90AA1 (physical association). coimmunoprecipitation, brain, PMID 16049941; affinity chromatography technology, PMID 17317785
- APP interacts with HSPA8 (physical association). coimmunoprecipitation, brain, PMID 16049941; affinity chromatography technology, PMID 21150129
- APP interacts with HSPB7 (physical association). protein array, PMID 21832049
- APP interacts with HSPBP1 (physical association). protein array, PMID 21832049
- APP interacts with HSPD1 (physical association). affinity chromatography technology, PMID 17317785; protein array, PMID 21832049
- APP interacts with IER3 (physical association). protein array, PMID 21832049
- APP interacts with IFIH1 (physical association). protein array, PMID 21832049
- APP interacts with IFLTD1 (physical association). protein array, PMID 21832049
- APP interacts with IFRD2 (physical association). protein array, PMID 21832049
- APP interacts with IGBP1 (physical association). protein array, PMID 21832049
- APP interacts with IKBIP (physical association). protein array, PMID 21832049
- APP interacts with IL15 (physical association). protein array, PMID 21832049
- APP interacts with IMP4 (physical association). protein array, PMID 21832049
- APP interacts with ING2 (physical association). protein array, PMID 21832049
- APP interacts with IQCH (physical association). protein array, PMID 21832049
- APP interacts with IRS1 (physical association). protein array, PMID 21832049
- APP interacts with ISL1 (physical association). protein array, PMID 21832049
- APP interacts with ITGB3BP (physical association). protein array, PMID 21832049
- APP interacts with KCNAB1 (physical association). protein array, PMID 21832049
- APP interacts with KCNAB3 (physical association). protein array, PMID 21832049
- APP interacts with KCNN3 (physical association). protein array, PMID 21832049
- APP interacts with KCTD18 (physical association). protein array, PMID 21832049
- APP interacts with KIF2C (physical association). protein array, PMID 21832049
- APP interacts with KIF3A (physical association). protein array, PMID 21832049
- APP interacts with KIF3B (physical association). protein array, PMID 21832049
- APP interacts with KIFC3 (physical association). protein array, PMID 21832049
- APP interacts with KLC2 (physical association). protein array, PMID 21832049
- APP interacts with KLC4 (physical association). protein array, PMID 21832049
- APP interacts with KLF12 (physical association). protein array, PMID 21832049
- APP interacts with KRAS (physical association). protein array, PMID 21832049
- APP interacts with KRTCAP2 (physical association). protein array, PMID 21832049
- APP interacts with LACRT (physical association). protein array, PMID 21832049
- APP interacts with LAP3 (physical association). protein array, PMID 21832049
- APP interacts with LARP1B (physical association). protein array, PMID 21832049
- APP interacts with LARP4 (physical association). protein array, PMID 21832049
- APP interacts with LARP6 (physical association). protein array, PMID 21832049
- APP interacts with LARP7 (physical association). protein array, PMID 21832049
- APP interacts with LATS1 (physical association). protein array, PMID 21832049
- APP interacts with LCP2 (physical association). protein array, PMID 21832049
- APP interacts with LIMA1 (physical association). protein array, PMID 21832049
- APP interacts with LMCD1 (physical association). protein array, PMID 21832049
- APP interacts with LNX1 (physical association). protein array, PMID 21832049
- APP interacts with LRRC59 (physical association). protein array, PMID 21832049
- APP interacts with LRRC8D (physical association). protein array, PMID 21832049
- APP interacts with LSM6 (physical association). protein array, PMID 21832049
- APP interacts with LUC7L2 (physical association). protein array, PMID 21832049
- APP interacts with LYL1 (physical association; APP dna). chromatin immunoprecipitation array, lymphocyte, chronic myeloid leukemia cell line, PMID 18160048
- APP interacts with LYRM7 (physical association). protein array, PMID 21832049
- APP interacts with MAGEH1 (physical association). protein array, PMID 21832049
- APP interacts with MAP1LC3A (physical association). protein array, PMID 21832049
- APP interacts with MAP2 (physical association). protein array, PMID 21832049
- APP interacts with MAP3K5 (physical association). coimmunoprecipitation, brain, PMID 16049941; proximity ligation assay, PMID 25241761
- APP interacts with MAP9 (physical association). protein array, PMID 21832049
- APP interacts with MAPK13 (physical association). protein array, PMID 21832049
- APP interacts with MAPK7 (physical association). protein array, PMID 21832049
- APP interacts with MBP (physical association). coimmunoprecipitation, brain, PMID 16049941
- APP interacts with MCM7 (physical association). protein array, PMID 21832049
- APP interacts with MED24 (physical association). protein array, PMID 21832049
- APP interacts with MED8 (physical association). protein array, PMID 21832049
- APP interacts with MESDC2 (physical association). protein array, PMID 21832049
- APP interacts with MLX (physical association). protein array, PMID 21832049
- APP interacts with MND1 (physical association). protein array, PMID 21832049
- APP interacts with MOB1A (physical association). protein array, PMID 21832049
- APP interacts with MOB3A (physical association). protein array, PMID 21832049
- APP interacts with MOB3C (physical association). protein array, PMID 21832049
- APP interacts with MORF4L1 (physical association). protein array, PMID 21832049
- APP interacts with MPG (physical association). protein array, PMID 21832049
- APP interacts with MPP3 (physical association). protein array, PMID 21832049
- APP interacts with MRPL1 (physical association). protein array, PMID 21832049
- APP interacts with MRPL10 (physical association). protein array, PMID 21832049
- APP interacts with MRPL11 (physical association). protein array, PMID 21832049
- APP interacts with MRPL19 (physical association). protein array, PMID 21832049
- APP interacts with MRPL28 (physical association). protein array, PMID 21832049
- APP interacts with MRPL34 (physical association). protein array, PMID 21832049
- APP interacts with MRPL35 (physical association). protein array, PMID 21832049
- APP interacts with MRPL49 (physical association). protein array, PMID 21832049
- APP interacts with MRPS18A (physical association). protein array, PMID 21832049
- APP interacts with MRPS24 (physical association). protein array, PMID 21832049
- APP interacts with MSL3 (physical association). protein array, PMID 21832049
- APP interacts with MTG1 (physical association). protein array, PMID 21832049
- APP interacts with MUTED (physical association). protein array, PMID 21832049
- APP interacts with MX1 (physical association). protein array, PMID 21832049
- APP interacts with MXI1 (physical association). protein array, PMID 21832049
- APP interacts with MYBBP1A (physical association). protein array, PMID 21832049
- APP interacts with MYL5 (physical association). protein array, PMID 21832049
- APP interacts with NAT6 (physical association). protein array, PMID 21832049
- APP interacts with NBPF3 (physical association). protein array, PMID 21832049
- APP interacts with NECAP1 (physical association). protein array, PMID 21832049
- APP interacts with NEDD9 (physical association). protein array, PMID 21832049
- APP interacts with NFKBIB (physical association). protein array, PMID 21832049
- APP interacts with NFYA (physical association). protein array, PMID 21832049
- APP interacts with NKIRAS1 (physical association). protein array, PMID 21832049
- APP interacts with NME3 (physical association). protein array, PMID 21832049
- APP interacts with NMT2 (physical association). protein array, PMID 21832049
- APP interacts with NOB1 (physical association). protein array, PMID 21832049
- APP interacts with NOL7 (physical association). protein array, PMID 21832049
- APP interacts with NOLC1 (physical association). protein array, PMID 21832049
- APP interacts with NPM1 (physical association). protein array, PMID 21832049
- APP interacts with NR1D1 (physical association). protein array, PMID 21832049
- APP interacts with NSF (physical association). coimmunoprecipitation, brain, PMID 16049941
- APP interacts with NSRP1 (physical association). protein array, PMID 21832049
- APP interacts with NUAK1 (physical association). protein array, PMID 21832049
- APP interacts with NUAK2 (physical association). protein array, PMID 21832049
- APP interacts with NUSAP1 (physical association). protein array, PMID 21832049
- APP interacts with OAS2 (physical association). protein array, PMID 21832049
- APP interacts with OCEL1 (physical association). protein array, PMID 21832049
- APP interacts with ODF2 (physical association). protein array, PMID 21832049
- APP interacts with OLFML2A (physical association). protein array, PMID 21832049
- APP interacts with OR2W1 (physical association). protein array, PMID 21832049
- APP interacts with OR8B3 (physical association). protein array, PMID 21832049
- APP interacts with ORC6 (physical association). protein array, PMID 21832049
- APP interacts with OSBPL11 (physical association). protein array, PMID 21832049
- APP interacts with OTX2 (physical association). protein array, PMID 21832049
- APP interacts with PACRG (physical association). protein array, PMID 21832049
- APP interacts with PADI4 (physical association). protein array, PMID 21832049
- APP interacts with PAK4 (physical association). protein array, PMID 21832049
- APP interacts with PAK6 (physical association). protein array, PMID 21832049
- APP interacts with PAPSS2 (physical association). protein array, PMID 21832049
- APP interacts with PCBD2 (physical association). protein array, PMID 21832049
- APP interacts with PCK1 (physical association). protein array, PMID 21832049
- APP interacts with PDAP1 (physical association). protein array, PMID 21832049
- APP interacts with PDE4D (physical association). protein array, PMID 21832049
- APP interacts with PDE6H (physical association). protein array, PMID 21832049
- APP interacts with PDZD4 (physical association). protein array, PMID 21832049
- APP interacts with PGAM1 (physical association). coimmunoprecipitation, brain, PMID 16049941
- APP interacts with PHF20L1 (physical association). protein array, PMID 21832049
- APP interacts with PHF7 (physical association). protein array, PMID 21832049
- APP interacts with PHGDH (physical association). protein array, PMID 21832049
- APP interacts with PHYH (physical association). protein array, PMID 21832049
- APP interacts with PIP4K2C (physical association). protein array, PMID 21832049
- APP interacts with PLA2G4D (physical association). protein array, PMID 21832049
- APP interacts with PLEKHG2 (physical association). protein array, PMID 21832049
- APP interacts with PLEKHJ1 (physical association). protein array, PMID 21832049
- APP interacts with PLEKHO2 (physical association). protein array, PMID 21832049
- APP interacts with PLIN3 (physical association). protein array, PMID 21832049
- APP interacts with PLK1 (physical association). protein array, PMID 21832049
- APP interacts with PLSCR1 (physical association). protein array, PMID 21832049
- APP interacts with PNKD (physical association). protein array, PMID 21832049
- APP interacts with PNKP (physical association). protein array, PMID 21832049
- APP interacts with POGK (physical association). protein array, PMID 21832049
- APP interacts with POGZ (physical association). protein array, PMID 21832049
- APP interacts with POLD3 (physical association). protein array, PMID 21832049
- APP interacts with POLE3 (physical association). protein array, PMID 21832049
- APP interacts with POLR2K (physical association). protein array, PMID 21832049
- APP interacts with POP7 (physical association). protein array, PMID 21832049
- APP interacts with PP2D1 (physical association). protein array, PMID 21832049
- APP interacts with PPAN (physical association). protein array, PMID 21832049
- APP interacts with PPFIBP2 (physical association). protein array, PMID 21832049
- APP interacts with PPHLN1 (physical association). protein array, PMID 21832049
- APP interacts with PPIA (physical association). coimmunoprecipitation, brain, PMID 16049941
- APP interacts with PPID (physical association). protein array, PMID 21832049
- APP interacts with PPP1R14A (physical association). protein array, PMID 21832049
- APP interacts with PPP1R8 (physical association). protein array, PMID 21832049
- APP interacts with PRDX5 (physical association). protein array, PMID 21832049
- APP interacts with PRR14 (physical association). protein array, PMID 21832049
- APP interacts with PRR15 (physical association). protein array, PMID 21832049
- APP interacts with PRR16 (physical association). protein array, PMID 21832049
- APP interacts with PRRC1 (physical association). protein array, PMID 21832049
- APP interacts with PRSS23 (physical association). protein array, PMID 21832049
- APP interacts with PSMA1 (physical association). protein array, PMID 21832049
- APP interacts with PSMC1 (physical association). protein array, PMID 21832049
- APP interacts with PSMD11 (physical association). protein array, PMID 21832049
- APP interacts with PSRC1 (physical association). protein array, PMID 21832049
- APP interacts with PTBP1 (physical association). protein array, PMID 21832049
- APP interacts with PTP4A1 (physical association). protein array, PMID 21832049
- APP interacts with PTPN12 (physical association). protein array, PMID 21832049
- APP interacts with PTPN7 (physical association). protein array, PMID 21832049
- APP interacts with PTTG2 (physical association). protein array, PMID 21832049
- APP interacts with PYCR2 (physical association). protein array, PMID 21832049
- APP interacts with QKI (physical association). protein array, PMID 21832049
- APP interacts with RAB40B (physical association). protein array, PMID 21832049
- APP interacts with RAD51AP1 (physical association). protein array, PMID 21832049
- APP interacts with RAP1B (physical association). protein array, PMID 21832049
- APP interacts with RASA1 (physical association). protein array, PMID 21832049
- APP interacts with RASGRP3 (physical association). protein array, PMID 21832049
- APP interacts with RASL11B (physical association). protein array, PMID 21832049
- APP interacts with RASL12 (physical association). protein array, PMID 21832049
- APP interacts with RBM42 (physical association). protein array, PMID 21832049
- APP interacts with RGL1 (physical association). protein array, PMID 21832049
- APP interacts with RGS10 (physical association). protein array, PMID 21832049
- APP interacts with RGS14 (physical association). protein array, PMID 21832049
- APP interacts with RGS3 (physical association). protein array, PMID 21832049
- APP interacts with RGS5 (physical association). protein array, PMID 21832049
- APP interacts with RIPPLY1 (physical association). protein array, PMID 21832049
- APP interacts with RNF32 (physical association). protein array, PMID 21832049
- APP interacts with RNF41 (physical association). protein array, PMID 21832049
- APP interacts with RNMTL1 (physical association). protein array, PMID 21832049
- APP interacts with RNPC3 (physical association). protein array, PMID 21832049
- APP interacts with ROPN1L (physical association). protein array, PMID 21832049
- APP interacts with RP9 (physical association). protein array, PMID 21832049
- APP interacts with RPF2 (physical association). protein array, PMID 21832049
- APP interacts with RPL12 (physical association). protein array, PMID 21832049
- APP interacts with RPL23 (physical association). protein array, PMID 21832049
- APP interacts with RPL30 (physical association). protein array, PMID 21832049
- APP interacts with RPL31 (physical association). protein array, PMID 21832049
- APP interacts with RPL36 (physical association). protein array, PMID 21832049
- APP interacts with RPL41 (physical association). protein array, PMID 21832049
- APP interacts with RPS10 (physical association). protein array, PMID 21832049
- APP interacts with RPS11 (physical association). protein array, PMID 21832049
- APP interacts with RPS12 (physical association). protein array, PMID 21832049
- APP interacts with RPS16 (physical association). protein array, PMID 21832049
- APP interacts with RPS19 (physical association). protein array, PMID 21832049
- APP interacts with RPS20 (physical association). protein array, PMID 21832049
- APP interacts with RPS6KB1 (physical association). protein array, PMID 21832049
- APP interacts with RPS9 (physical association). protein array, PMID 21832049
- APP interacts with RPUSD2 (physical association). protein array, PMID 21832049
- APP interacts with RRP15 (physical association). protein array, PMID 21832049
- APP interacts with RSRC2 (physical association). protein array, PMID 21832049
- APP interacts with RTF1 (physical association). protein array, PMID 21832049
- APP interacts with RUSC1 (physical association). protein array, PMID 21832049
- APP interacts with SAMHD1 (physical association). protein array, PMID 21832049
- APP interacts with SART1 (physical association). protein array, PMID 21832049
- APP interacts with SCEL (physical association). protein array, PMID 21832049
- APP interacts with SCYL1 (physical association). protein array, PMID 21832049
- APP interacts with SDC1 (physical association). protein array, PMID 21832049
- APP interacts with SECISBP2 (physical association). protein array, PMID 21832049
- APP interacts with SENP2 (physical association). protein array, PMID 21832049
- APP interacts with SEPT5 (physical association). protein array, PMID 21832049
- APP interacts with SEPT9 (physical association). protein array, PMID 21832049
- APP interacts with SERBP1 (physical association). protein array, PMID 21832049
- APP interacts with SERP1 (physical association). protein array, PMID 21832049
- APP interacts with SERPIND1 (physical association). protein array, PMID 21832049
- APP interacts with SETBP1 (physical association). protein array, PMID 21832049
- APP interacts with SF3B14 (physical association). protein array, PMID 21832049
- APP interacts with SH3GL2 (physical association). protein array, PMID 21832049
- APP interacts with SH3GLB1 (physical association). protein array, PMID 21832049
- APP interacts with SH3RF2 (physical association). protein array, PMID 21832049
- APP interacts with SHOC2 (physical association). protein array, PMID 21832049
- APP interacts with SIRT5 (physical association). protein array, PMID 21832049
- APP interacts with SIRT7 (physical association). protein array, PMID 21832049
- APP interacts with SIVA1 (physical association). protein array, PMID 21832049
- APP interacts with SLAIN2 (physical association). protein array, PMID 21832049
- APP interacts with SLC4A1AP (physical association). protein array, PMID 21832049
- APP interacts with SMAD1 (physical association). protein array, PMID 21832049
- APP interacts with SMAD3 (physical association). protein array, PMID 21832049
- APP interacts with SMAP1 (physical association). protein array, PMID 21832049
- APP interacts with SMTNL2 (physical association). protein array, PMID 21832049
- APP interacts with SMUG1 (physical association). coimmunoprecipitation, brain, PMID 16049941
- APP interacts with SNRNP70 (physical association). protein array, PMID 21832049
- APP interacts with SOCS3 (physical association). protein array, PMID 21832049
- APP interacts with SOCS5 (physical association). protein array, PMID 21832049
- APP interacts with SOX5 (physical association). protein array, PMID 21832049
- APP interacts with SP2 (physical association). protein array, PMID 21832049
- APP interacts with SPANXN3 (physical association). protein array, PMID 21832049
- APP interacts with SPATA2 (physical association). protein array, PMID 21832049
- APP interacts with SPTAN1 (physical association). coimmunoprecipitation, brain, PMID 16049941
- APP interacts with SPZ1 (physical association). protein array, PMID 21832049
- APP interacts with SRRT (physical association). protein array, PMID 21832049
- APP interacts with STAC (physical association). protein array, PMID 21832049
- APP interacts with STAU1 (physical association). protein array, PMID 21832049
- APP interacts with STK25 (physical association). protein array, PMID 21832049
- APP interacts with STK40 (physical association). protein array, PMID 21832049
- APP interacts with STOML2 (physical association). protein array, PMID 21832049
- APP interacts with STXBP1 (physical association). coimmunoprecipitation, brain, PMID 16049941; protein array, PMID 21832049
- APP interacts with SURF2 (physical association). protein array, PMID 21832049
- APP interacts with SYCP2L (physical association). protein array, PMID 21832049
- APP interacts with Shc1 (physical association). anti bait coimmunoprecipitation, fibroblast, embryonic fibroblast cell line, PMID 17384289; affinity chromatography technology, PMID 17384289
- APP interacts with TAB2 (physical association). protein array, PMID 21832049
- APP interacts with TACO1 (physical association). protein array, PMID 21832049
- APP interacts with TAF1B (physical association). protein array, PMID 21832049
- APP interacts with TAF6 (physical association). protein array, PMID 21832049
- APP interacts with TAF9B (physical association). protein array, PMID 21832049
- APP interacts with TARBP2 (physical association). protein array, PMID 21832049
- APP interacts with TASP1 (physical association). protein array, PMID 21832049
- APP interacts with TBC1D10C (physical association). protein array, PMID 21832049
- APP interacts with TBC1D7 (physical association). protein array, PMID 21832049
- APP interacts with TBCC (physical association). protein array, PMID 21832049
- APP interacts with TBPL1 (physical association). protein array, PMID 21832049
- APP interacts with TCEA1 (physical association). protein array, PMID 21832049
- APP interacts with TCEAL2 (physical association). protein array, PMID 21832049
- APP interacts with TCEANC (physical association). protein array, PMID 21832049
- APP interacts with TCF19 (physical association). protein array, PMID 21832049
- APP interacts with TCP10 (physical association). protein array, PMID 21832049
- APP interacts with TCP10L (physical association). protein array, PMID 21832049
- APP interacts with TCP11 (physical association). protein array, PMID 21832049
- APP interacts with TCP11L1 (physical association). protein array, PMID 21832049
- APP interacts with TFPT (physical association). protein array, PMID 21832049
- APP interacts with TGFBR2 (physical association). protein array, PMID 21832049
- APP interacts with TIGD1 (physical association). protein array, PMID 21832049
- APP interacts with TIPIN (physical association). protein array, PMID 21832049
- APP interacts with TK1 (physical association). protein array, PMID 21832049
- APP interacts with TLE3 (physical association). protein array, PMID 21832049
- APP interacts with TMA7 (physical association). protein array, PMID 21832049
- APP interacts with TOB1 (physical association). protein array, PMID 21832049
- APP interacts with TOM1L2 (physical association). protein array, PMID 21832049
- APP interacts with TOX2 (physical association). protein array, PMID 21832049
- APP interacts with TPD52L3 (physical association). protein array, PMID 21832049
- APP interacts with TPH1 (physical association). protein array, PMID 21832049
- APP interacts with TPRXL (physical association). protein array, PMID 21832049
- APP interacts with TPT1 (physical association). protein array, PMID 21832049
- APP interacts with TRAF3IP1 (physical association). protein array, PMID 21832049
- APP interacts with TRAPPC2L (physical association). protein array, PMID 21832049
- APP interacts with TRIM40 (physical association). protein array, PMID 21832049
- APP interacts with TRIM41 (physical association). protein array, PMID 21832049
- APP interacts with TRIM52 (physical association). protein array, PMID 21832049
- APP interacts with TRIM63 (physical association). protein array, PMID 21832049
- APP interacts with TRMT2A (physical association). protein array, PMID 21832049
- APP interacts with TRPT1 (physical association). protein array, PMID 21832049
- APP interacts with TRUB1 (physical association). protein array, PMID 21832049
- APP interacts with TSLP (physical association). protein array, PMID 21832049
- APP interacts with TSPY2 (physical association). protein array, PMID 21832049
- APP interacts with TSPYL1 (physical association). protein array, PMID 21832049
- APP interacts with TSSC4 (physical association). protein array, PMID 21832049
- APP interacts with TTLL7 (physical association). protein array, PMID 21832049
- APP interacts with TTPA (physical association). protein array, PMID 21832049
- APP interacts with TUBB (physical association). coimmunoprecipitation, brain, PMID 16049941
- APP interacts with TWF1 (physical association). protein array, PMID 21832049
- APP interacts with UBE2E2 (physical association). protein array, PMID 21832049
- APP interacts with UBE2S (physical association). protein array, PMID 21832049
- APP interacts with UBXN10 (physical association). protein array, PMID 21832049
- APP interacts with UBXN6 (physical association). protein array, PMID 21832049
- APP interacts with UCHL1 (physical association). coimmunoprecipitation, brain, PMID 16049941
- APP interacts with UCHL5 (physical association). protein array, PMID 21832049
- APP interacts with UNG (physical association). protein array, PMID 21832049
- APP interacts with USE1 (physical association). protein array, PMID 21832049
- APP interacts with VCY (physical association). protein array, PMID 21832049
- APP interacts with VPS33B (physical association). protein array, PMID 21832049
- APP interacts with WASH2P (physical association). protein array, PMID 21832049
- APP interacts with WDR5 (physical association). protein array, PMID 21832049
- APP interacts with WHSC1 (physical association). protein array, PMID 21832049
- APP interacts with WIBG (physical association). protein array, PMID 21832049
- APP interacts with XAF1 (physical association). protein array, PMID 21832049
- APP interacts with YWHAZ (physical association). coimmunoprecipitation, brain, PMID 16049941
- APP interacts with YY1 (physical association). protein array, PMID 21832049
- APP interacts with ZADH2 (physical association). protein array, PMID 21832049
- APP interacts with ZAP70 (physical association). protein array, PMID 21832049
- APP interacts with ZC3H3 (physical association). protein array, PMID 21832049
- APP interacts with ZC3HAV1L (physical association). protein array, PMID 21832049
- APP interacts with ZFYVE1 (physical association). protein array, PMID 21832049
- APP interacts with ZFYVE27 (physical association). protein array, PMID 21832049
- APP interacts with ZHX2 (physical association). protein array, PMID 21832049
- APP interacts with ZMAT4 (physical association). protein array, PMID 21832049
- APP interacts with ZMYM3 (physical association). protein array, PMID 21832049
- APP interacts with ZMYM5 (physical association). protein array, PMID 21832049
- APP interacts with ZNF22 (physical association). protein array, PMID 21832049
- APP interacts with ZNF365 (physical association). protein array, PMID 21832049
- APP interacts with ZNF410 (physical association). protein array, PMID 21832049
- APP interacts with ZNF574 (physical association). protein array, PMID 21832049
- APP interacts with ZNF622 (physical association). protein array, PMID 21832049
- APP interacts with ZNF684 (physical association). protein array, PMID 21832049
- APP interacts with ZNF706 (physical association). protein array, PMID 21832049
- APP interacts with ZNF740 (physical association). protein array, PMID 21832049
- APP interacts with ZSCAN1 (physical association). protein array, PMID 21832049
- APP interacts with ZW10 (physical association). protein array, PMID 21832049
- APP physically interacts with MAPK8IP1 (physical interaction). gst pull down, kidney cell line, PMID 12917434; two hybrid, PMID 11724784; two hybrid, PMID 20205790; pull down, PMID 12917434; enzymatic study, PMID 12917434
- APP physically interacts with Mapk8ip1 (physical interaction). gst pull down, kidney cell line, PMID 12917434
- APP physically interacts with XIAP (physical interaction). surface plasmon resonance, PMID 14576775
- Cleavage reaction involving APP and CASP3 (cleavage reaction). protease assay, PMID 10409650
- Cleavage reaction involving APP and CASP6 (cleavage reaction). protease assay, PMID 10409650
- Cleavage reaction involving APP and CASP8 (cleavage reaction). protease assay, PMID 10409650
- Complex of 3 interactors (physical association). gst pull down, kidney cell line, PMID 12917434
- HIST1H2BM interacts with APP (physical association). protein array, PMID 21832049
- HIST2H2AA4 interacts with APP (physical association). protein array, PMID 21832049
- IDBG-310886 interacts with APP (physical association). protein array, PMID 21832049
- MLLT6 interacts with APP (physical association). protein array, PMID 21832049
- NEFL interacts with APP (physical association). coimmunoprecipitation, brain, PMID 16049941; proximity ligation assay, PMID 25241761
- Phosphorylation of APP by MAPK8 (phosphorylation; MAPK8 as enzyme, APP as enzyme target). protein kinase assay, kidney cell line, PMID 12917434
- RASL10B interacts with APP (physical association). protein array, PMID 21832049
- RBM8A interacts with APP (physical association). protein array, PMID 21832049
- ZNF2 interacts with APP (physical association). protein array, PMID 21832049